Glycogen biosynthesis in Dictyostelium discoideum (Social amoeba)

Class: Glycan biosynthesis

Member: Glycogen [starch] synthase, gene glcS, UniProt Q55GH4, EC 2.4.1.11
  [(1->4)-alpha-D-glucosyl](n) + UDP-alpha-D-glucose => [(1->4)-alpha-D-glucosyl](n+1) + UDP + H(+) [RHEA:18549] PMID:9023987
  Function: Catalyzes the formation of apha-1,4 glycosidic bonds adding glucose residue from UDPG to the growing chain of glycogen.
  Evidence for the pathway: curator inference (PMID:9023987)
Member: 1,4-alpha-glucan-branching enzyme, gene glgB, UniProt Q555Q9, EC 2.4.1.18
  Transfers a segment of a (1->4)-alpha-D-glucan chain to a primary hydroxy group in a similar glucan chain.
  Function: Glycogen-branching enzyme participates in the glycogen biosynthetic process along with glycogenin and glycogen synthase. Generates alpha-1,6-glucosidic branches from alpha-1,4-linked glucose chains, to increase solubility of the glycogen polymer.
  Evidence for the pathway: by similarity
